Pathway figure: Select upstream regulators and downstream effectors of mTOR signaling
Paper: mTOR Links Environmental Signals to T Cell Fate Decisions. Nicole M. Chapman, et al. Front Immunol. 2014;5:686. PMC4299512, F1
Candidate Homo sapiens genes, from OCR of the figure and alias matching: PTEN, PDK1, GSK3B, TSC2, TSC1, RHEB, SGK1

Caption: Select upstream regulators and downstream effectors of mTOR signaling. Multiple signaling pathways emanating from the TCR, co-stimulatory receptors, cytokines, and nutrients (amino acids) tune mTOR activation in T cells. In this figure, black circles represent phosphorylation events. Solid arrows indicate a direct, activating phosphorylation event mediated by an upstream kinase, while dashed arrows indicate an indirect, positive regulatory role for a protein in a particular pathway. Inhibitory phosphorylation events or control of pathway activation are indicated by solid or dashed flat-ended arrows, respectively.
